heptadecanoyl-CoA (cpd32507) in ModelSEED biochemistry

formula C38H64N7O17P3S, charge -4, mass 1015.942; SMILES CCCCCCCCCCCCCCCCC(=O)SCCNC(=O)CCNC(=O)[C@H](O)C(C)(C)COP(=O)([O-])OP(=O)([O-])OC[C@H]1O[C@@H](n2cnc3c(N)ncnc32)[C@H](O)[C@@H]1OP(=O)([O-])[O-]; InChIKey DRABUZIHHACUPI-DUPKZGIXSA-J

Synonyms: 3'-phosphonatoadenosine 5'-(3-{(3R)-4-[(3-{[2-(heptadecanoylsulfanyl)ethyl]amino}-3-oxopropyl)amino]-3-hydroxy-2,2-dimethyl-4-oxobutyl} diphosphate); heptadecanoyl-coenzyme A(4-)

MetaCyc CPD-14723; ChEBI 74307

Formed in:
- FADH2 + trans-2-heptadecenoyl-CoA => FAD + heptadecanoyl-CoA (rxn51265)
- ATP + CoA + heptadecanoate <=> PPi + AMP + heptadecanoyl-CoA (rxn51852)
Consumed in:
- O2 + 2 H+ + heptadecanoyl-CoA + 2 Fe(II)-[cytochrome b5] <=> 2 H2O + (9Z)-heptadecenoyl-CoA + 2 Fe(III)-[cytochrome b5] (rxn50579)
- 1-Acyl-sn-glycerol 3-phosphate + heptadecanoyl-CoA <=> CoA + 1-(9Z)-octadecenoyl-2-heptadecanoyl-sn-glycero-3-phosphate (rxn50620)
- H+ + heptadecanoyl-CoA + oxidized [electron-transfer flavoprotein] <=> Reduced electron-transferring flavoprotein + trans-2-heptadecenoyl-CoA (rxn52572)
- O2 + 2-Oxoglutarate + heptadecanoyl-CoA => CO2 + Succinate + 2-hydroxyheptadecanoyl-CoA (rxn53737)